One subsystem of iECP_1309, a genome-scale metabolic model of Escherichia coli 536: 4 reactions and 6 genes.

1. Raffinose hydrolase, EC 3.2.1.26
   H2O + Raffinose => D-Fructose + Melibiose  (periplasm)
   Genes: ECP_2388

2. D Galactosamine transport via PEPPyr  periplasm
   D Galactosamine [periplasm] + Phosphoenolpyruvate [cytosol] => D Galactosamine 6 phosphate [cytosol] + Pyruvate [cytosol]
   Genes: ECP_3226 and ECP_3230 and ECP_3231 and ECP_3232

3. N Acetyl D Galactosamine 6 phosphate isomerase, EC 5.3.1.-
   D Galactosamine 6 phosphate + H2O => Ammonium + D-Tagatose 6-phosphate  (cytosol)
   Genes: ECP_3233

4. D Galactosamine 6 phosphate isomerase
   N Acetyl D galactosamine 6 phosphate + H2O => D Galactosamine 6 phosphate + Ammonium  (cytosol)
   Genes: ECP_3233

Genes: ECP_3233, ECP_2388, ECP_3226, ECP_3230, ECP_3231, ECP_3232

Subsystem: Alternate Carbon source